ERCC4: pathway-derived functional interactions
Reactome functional interaction network. Organism: Homo sapiens.

- ERCC4 acts on [catalysis, same complex, shared input] RFC2, RFC3, RFC4, RFC5, RPA1, RPA2, RPA3.
- ERCC4 acts on [catalysis] ATM, ATR, ATRIP, BARD1, BLM, BRCA1, BRIP1, DNA2, EXO1, HUS1, KAT5, MRE11, NBN, RAD1, RAD17, RAD50, RAD51, RAD52, RAD9A, RAD9B, RBBP8, RHNO1, RMI1, RMI2, TOP3A, TOPBP1, WRN.
- ERCC4 is acted on by [expression control] RAD21.
- ERCC4 is functionally linked, without direction, to [same complex, shared input] AQR, CCNH, CDK7, CENPS, CENPX, CHD1L, CUL4A, CUL4B, DCLRE1A, DDB1, DDB2, EME1, ERCC1, ERCC2, ERCC3, ERCC5, ERCC6, ERCC8, FAAP100, FAAP20, FAAP24, FAN1, FANCA, FANCB, FANCC, FANCD2, FANCE, FANCF, FANCG, FANCI, FANCL, FANCM, GTF2H1, GTF2H2, GTF2H3, GTF2H4, GTF2H5, ISY1, MNAT1, MUS81, PARP1, PCNA, POLD1, POLD2, POLD3, POLD4, POLK, POLR2A, POLR2B, POLR2C, POLR2D, POLR2E, POLR2F, POLR2G, POLR2H, POLR2I, POLR2J, POLR2K, POLR2L, PPIE, PRPF19, RBX1, RFC1, RPS27A, SLX1A, SLX4, TCEA1, UBA52, UBB, UBC, USP7, UVSSA, XAB2, XPA, ZNF830.
- ERCC4 is inhibited by (-) [inhibition] USP1, WDR48.